POX1, acyl-CoA oxidase (Saccharomyces cerevisiae S288c)
=======================================================

Lipid-related gene in the LIPID MAPS Proteome Database (LMP006818). Gene ID 852667. UniProt P13711.

Synonyms: FOX1
EC Number: 1.3.3.6;
Catalytic Activity: Acyl-CoA + O(2) = trans-2,3-dehydroacyl-CoA + H(2)O(2).
Cofactor: Name=FAD; Xref=ChEBI:CHEBI:57692;
Pathway: Lipid metabolism; peroxisomal fatty acid beta-oxidation.
Similarity: Belongs to the acyl-CoA oxidase family
Similarity: Belongs to the acyl-CoA oxidase family. {ECO:0000305}.
Subcellular Location: Peroxisome.
Subunit: Homooctamer.
KEGG pathways: alpha-Linolenic acid metabolism; Biosynthesis of unsaturated fatty acids; Fatty acid degradation; Fatty acid metabolism; Metabolic pathways; Peroxisome
BioCyc pathways: 10-cis-heptadecenoyl-CoA degradation; 10-cis-heptadecenoyl-CoA degradation (yeast); 10-trans-heptadecenoyl-CoA degradation (reductase-dependent); 10-trans-heptadecenoyl-CoA degradation (reductase-dependent, yeast); 6-gingerol analog biosynthesis; 9-cis, 11-trans-octadecadienoyl-CoA degradation (isomerase-dependent); 9-cis, 11-trans-octadecadienoyl-CoA degradation (isomerase-dependent, yeast); fatty acid beta-oxidation (peroxisome); fatty acid beta-oxidation (peroxisome, yeast); fatty acid beta-oxidation V (unsaturated, odd number, di-isomerase-dependent); fatty acid oxidation (non-cyclic); oleate beta-oxidation (isomerase-dependent); oleate beta-oxidation (isomerase-dependent, yeast)
Reactome pathways: alpha-linolenic acid (ALA) metabolism; alpha-linolenic (omega3) and linoleic (omega6) acid metabolism; Beta-oxidation of pristanoyl-CoA; Beta-oxidation of very long chain fatty acids; Bile acid and bile salt metabolism; Fatty acid, triacylglycerol, and ketone body metabolism; Metabolism; Metabolism of lipids and lipoproteins; Peroxisomal lipid metabolism; PPARA activates gene expression; Regulation of lipid metabolism by Peroxisome proliferator-activated receptor alpha (PPARalpha); Synthesis of bile acids and bile salts; Synthesis of bile acids and bile salts via 7alpha-hydroxycholesterol
GO function: acyl-CoA dehydrogenase activity (IEA); acyl-CoA oxidase activity (ISA); flavin adenine dinucleotide binding (IEA)
GO process: fatty acid beta-oxidation (IMP); fatty acid beta-oxidation using acyl-CoA oxidase (ISA)
GO component: peroxisomal matrix (IDA)
Domains: Acyl-CoA dehydrogenase/oxidase C-terminal; Acyl-CoA dehydrogenase/oxidase, N-terminal; Acyl-CoA dehydrogenase/oxidase, N-terminal and middle domain; Acyl-CoA oxidase; Acyl-CoA oxidase, C-terminal; Acyl-CoA oxidase/dehydrogenase, central domain; Acyl-coenzyme A oxidase, N-terminal